probable binding protein component of ABC transporter (PA4502)

Organism: Pseudomonas aeruginosa PAO1
Location: Periplasmic
General function: transport, dipeptide transport
Specific function: transporter activity, dipeptide transporter activity, peptide binding

Gene Ontology
Function: transporter activity; dipeptide transporter activity; peptide binding
Process: transport; dipeptide transport